Caption: KEGG map of Alanine, Aspartate and Glutamate metabolism (map00250) pathway rendered by Pathview (). Each box is divided in three sub-boxes and represents a specific enzymatic step with the relative expression of the corresponding genes in Flooded versus Control roots, calculated as log2-ratio at T1, T2, and T6 (from left to right).
Paper: Flooding Responses on Grapevine: A Physiological, Transcriptional, and Metabolic Perspective. Benedetto Ruperti, et al. Front Plant Sci. 2019;10:339. PMC6443911, F4
Pathway figure: KEGG map of Alanine, Aspartate and Glutamate metabolism (map00250) pathway rendered by Pathview ()
